A logical model


Species
- Acidosis: levels 0-1. Acidosis is an input node marked with an auto-regulation.
- AKT: levels 0-1
- AMP_ATP: levels 0-1
- AMPK: levels 0-1
- Androgen: levels 0-1. Androgen is an input node marked with an auto-regulation.
- Apoptosis: levels 0-1
- AR: levels 0-1
- ATM: levels 0-1
- ATR: levels 0-1
- AXIN1: levels 0-1
- BAD: levels 0-1
- Bak: levels 0-1
- BAX: levels 0-1
- BCL2: levels 0-1
- Bcl_XL: levels 0-1
- beta_catenin: levels 0-1
- BIRC5: levels 0-1
- BRCA1: levels 0-1
- BRCA2: levels 0-1
- Carcinogen: levels 0-1. Carcinogen is an input node marked with an auto-regulation.
- Caspase8: levels 0-1
- Caspase9: levels 0-1
- CDH2: levels 0-1
- cFLAR: levels 0-1
- CHK1_2: levels 0-1
- COX4I2: levels 0-1
- CyclinB: levels 0-1
- CyclinD: levels 0-1
- CytoC: levels 0-1
- APAF1: levels 0-1
- DAXX: levels 0-1
- DNA_Damage: levels 0-1
- DNA_Repair: levels 0-1
- Dsh: levels 0-1
- E2F1: levels 0-1
- E_cadherin: levels 0-1
- eEF2: levels 0-1
- eEF2K: levels 0-1
- EMT: levels 0-1
- EP300: levels 0-1
- ERG: levels 0-1
- ERK: levels 0-1
- ETS1: levels 0-1
- ETV1: levels 0-1
- EZH2: levels 0-1
- FADD: levels 0-1
- FOS: levels 0-1
- JUN: levels 0-1
- FOXA1: levels 0-1
- FOXO: levels 0-1
- EGF: levels 0-1. EGF is an input node marked with an auto-regulation.
- EGFR: levels 0-1
- FGF: levels 0-1. FGF is an input node marked with an auto-regulation.
- FGFR3: levels 0-1
- FRS2: levels 0-1
- GADD45: levels 0-1
- GLI: levels 0-1
- GLUT1: levels 0-1
- GSH: levels 0-1
- GSK3: levels 0-1
- HIF1: levels 0-1
- HSPs: levels 0-1
- Hypoxia: levels 0-1. Hypoxia is an input node marked with an auto-regulation.
- IDH1: levels 0-1
- Invasion: levels 0-1
- IKK: levels 0-1
- JNK: levels 0-1
- Lactic_acid: levels 0-1
- LDHA: levels 0-1
- MAP3K1_3: levels 0-1
- MDM2: levels 0-1
- MED12: levels 0-1
- MEK1_2: levels 0-1
- Metastasis: levels 0-1
- Migration: levels 0-1
- ZBTB17: levels 0-1
- mTORC2: levels 0-1
- MXI1: levels 0-1
- MYC: levels 0-1
- MYC_MAX: levels 0-1
- NCOA3: levels 0-1
- NCOR1: levels 0-1
- NCOR2: levels 0-1
- NF1: levels 0-1
- NF_kB: levels 0-1
- Nutrients: levels 0-1. Nutrients is an input node marked with an auto-regulation.
- p14ARF: levels 0-1
- p15: levels 0-1
- p21: levels 0-1
- p38: levels 0-1
- p53: levels 0-1
- p70S6kab: levels 0-1
- p90RSK: levels 0-1
- PDK1: levels 0-1
- PHDs: levels 0-1
- PI3K: levels 0-1
- PIP3: levels 0-1
- PKC: levels 0-1
- Proliferation: levels 0-1
- PTCH1: levels 0-1
- PTEN: levels 0-1
- RAF: levels 0-1
- RAGS: levels 0-1
- RAS: levels 0-1
- RB1: levels 0-1
- Rheb: levels 0-1
- ROS: levels 0-1
- RTK: levels 0-1
- RUNX2: levels 0-1
- SHH: levels 0-1
- Slug: levels 0-1
- SMAD: levels 0-1
- SMO: levels 0-1
- Snail: levels 0-1
- SPOP: levels 0-1. SPOP is an input node marked with an auto-regulation.
- TAK1: levels 0-1
- TCF: levels 0-1
- TERT: levels 0-1
- TGFb: levels 0-1. TGFb is an input node marked with an auto-regulation.
- TGFBR: levels 0-1
- fused_event: levels 0-1. fused_event is an input node marked with an auto-regulation.
- TNFalpha: levels 0-1. TNFalpha is an input node marked with an auto-regulation.
- TSC1_2: levels 0-1
- TWIST1: levels 0-1
- VEGF: levels 0-1
- VHL: levels 0-1
- WNT: levels 0-1
- YWHAZ: levels 0-1
- AR_ERG: levels 0-1
- BMP2: levels 0-1
- Caspase3: levels 0-1
- NKX3_1: levels 0-1
- mTORC1: levels 0-1

Logical rules
- Acidosis: level 1 if active inputs are exactly {Acidosis}; otherwise 0
   inputs: Acidosis (activates)
- AKT: level 1 if active inputs are exactly {PIP3}; level 1 if active inputs are exactly {HSPs}; level 1 if active inputs are exactly {HSPs, PIP3}; otherwise 0
   inputs: HSPs (activates), PIP3 (activates), PTCH1 (inhibits)
- AMP_ATP: level 1 if active inputs are exactly {}; otherwise 0
   inputs: Nutrients (inhibits)
- AMPK: level 1 if active inputs are exactly {HIF1}; level 1 if active inputs are exactly {ATR}; level 1 if active inputs are exactly {ATR, HIF1}; level 1 if active inputs are exactly {ATM}; level 1 if active inputs are exactly {ATM, HIF1}; level 1 if active inputs are exactly {ATM, ATR}; level 1 if active inputs are exactly {ATM, ATR, HIF1}; level 1 if active inputs are exactly {AMP_ATP}; level 1 if active inputs are exactly {AMP_ATP, HIF1}; level 1 if active inputs are exactly {AMP_ATP, ATR}; level 1 if active inputs are exactly {AMP_ATP, ATR, HIF1}; level 1 if active inputs are exactly {AMP_ATP, ATM}; level 1 if active inputs are exactly {AMP_ATP, ATM, HIF1}; level 1 if active inputs are exactly {AMP_ATP, ATM, ATR}; level 1 if active inputs are exactly {AMP_ATP, ATM, ATR, HIF1}; otherwise 0
   inputs: AMP_ATP (activates), ATM (activates), ATR (activates), EGFR (inhibits), FGFR3 (inhibits), HIF1 (activates)
- Androgen: level 1 if active inputs are exactly {Androgen}; otherwise 0
   inputs: Androgen (activates)
- Apoptosis: level 1 if active inputs are exactly {Caspase3}; level 1 if active inputs are exactly {Caspase9}; level 1 if active inputs are exactly {Caspase9, Caspase3}; level 1 if active inputs are exactly {Caspase8}; level 1 if active inputs are exactly {Caspase8, Caspase3}; level 1 if active inputs are exactly {Caspase8, Caspase9}; level 1 if active inputs are exactly {Caspase8, Caspase9, Caspase3}; otherwise 0
   inputs: Caspase8 (activates), Caspase9 (activates), Caspase3 (activates)
- AR: level 1 if active inputs are exactly {Androgen, NKX3_1}; level 1 if active inputs are exactly {Androgen, SMAD}; level 1 if active inputs are exactly {Androgen, SMAD, NKX3_1}; level 1 if active inputs are exactly {Androgen, PKC}; level 1 if active inputs are exactly {Androgen, PKC, NKX3_1}; level 1 if active inputs are exactly {Androgen, PKC, SMAD}; level 1 if active inputs are exactly {Androgen, PKC, SMAD, NKX3_1}; level 1 if active inputs are exactly {Androgen, NCOA3}; level 1 if active inputs are exactly {Androgen, NCOA3, NKX3_1}; level 1 if active inputs are exactly {Androgen, NCOA3, SMAD}; level 1 if active inputs are exactly {Androgen, NCOA3, SMAD, NKX3_1}; level 1 if active inputs are exactly {Androgen, NCOA3, PKC}; level 1 if active inputs are exactly {Androgen, NCOA3, PKC, NKX3_1}; level 1 if active inputs are exactly {Androgen, NCOA3, PKC, SMAD}; level 1 if active inputs are exactly {Androgen, NCOA3, PKC, SMAD, NKX3_1}; level 1 if active inputs are exactly {Androgen, HSPs}; level 1 if active inputs are exactly {Androgen, HSPs, NKX3_1}; level 1 if active inputs are exactly {Androgen, HSPs, SMAD}; level 1 if active inputs are exactly {Androgen, HSPs, SMAD, NKX3_1}; level 1 if active inputs are exactly {Androgen, HSPs, PKC}; level 1 if active inputs are exactly {Androgen, HSPs, PKC, NKX3_1}; level 1 if active inputs are exactly {Androgen, HSPs, PKC, SMAD}; level 1 if active inputs are exactly {Androgen, HSPs, PKC, SMAD, NKX3_1}; level 1 if active inputs are exactly {Androgen, HSPs, NCOA3}; level 1 if active inputs are exactly {Androgen, HSPs, NCOA3, NKX3_1}; level 1 if active inputs are exactly {Androgen, HSPs, NCOA3, SMAD}; level 1 if active inputs are exactly {Androgen, HSPs, NCOA3, SMAD, NKX3_1}; level 1 if active inputs are exactly {Androgen, HSPs, NCOA3, PKC}; level 1 if active inputs are exactly {Androgen, HSPs, NCOA3, PKC, NKX3_1}; level 1 if active inputs are exactly {Androgen, HSPs, NCOA3, PKC, SMAD}; level 1 if active inputs are exactly {Androgen, HSPs, NCOA3, PKC, SMAD, NKX3_1}; level 1 if active inputs are exactly {Androgen, GLI}; level 1 if active inputs are exactly {Androgen, GLI, NKX3_1}; level 1 if active inputs are exactly {Androgen, GLI, SMAD}; level 1 if active inputs are exactly {Androgen, GLI, SMAD, NKX3_1}; level 1 if active inputs are exactly {Androgen, GLI, PKC}; level 1 if active inputs are exactly {Androgen, GLI, PKC, NKX3_1}; level 1 if active inputs are exactly {Androgen, GLI, PKC, SMAD}; level 1 if active inputs are exactly {Androgen, GLI, PKC, SMAD, NKX3_1}; level 1 if active inputs are exactly {Androgen, GLI, NCOA3}; level 1 if active inputs are exactly {Androgen, GLI, NCOA3, NKX3_1}; level 1 if active inputs are exactly {Androgen, GLI, NCOA3, SMAD}; level 1 if active inputs are exactly {Androgen, GLI, NCOA3, SMAD, NKX3_1}; level 1 if active inputs are exactly {Androgen, GLI, NCOA3, PKC}; level 1 if active inputs are exactly {Androgen, GLI, NCOA3, PKC, NKX3_1}; level 1 if active inputs are exactly {Androgen, GLI, NCOA3, PKC, SMAD}; level 1 if active inputs are exactly {Androgen, GLI, NCOA3, PKC, SMAD, NKX3_1}; level 1 if active inputs are exactly {Androgen, GLI, HSPs}; level 1 if active inputs are exactly {Androgen, GLI, HSPs, NKX3_1}; level 1 if active inputs are exactly {Androgen, GLI, HSPs, SMAD}; level 1 if active inputs are exactly {Androgen, GLI, HSPs, SMAD, NKX3_1}; level 1 if active inputs are exactly {Androgen, GLI, HSPs, PKC}; level 1 if active inputs are exactly {Androgen, GLI, HSPs, PKC, NKX3_1}; level 1 if active inputs are exactly {Androgen, GLI, HSPs, PKC, SMAD}; level 1 if active inputs are exactly {Androgen, GLI, HSPs, PKC, SMAD, NKX3_1}; level 1 if active inputs are exactly {Androgen, GLI, HSPs, NCOA3}; level 1 if active inputs are exactly {Androgen, GLI, HSPs, NCOA3, NKX3_1}; level 1 if active inputs are exactly {Androgen, GLI, HSPs, NCOA3, SMAD}; level 1 if active inputs are exactly {Androgen, GLI, HSPs, NCOA3, SMAD, NKX3_1}; level 1 if active inputs are exactly {Androgen, GLI, HSPs, NCOA3, PKC}; level 1 if active inputs are exactly {Androgen, GLI, HSPs, NCOA3, PKC, NKX3_1}; level 1 if active inputs are exactly {Androgen, GLI, HSPs, NCOA3, PKC, SMAD}; level 1 if active inputs are exactly {Androgen, GLI, HSPs, NCOA3, PKC, SMAD, NKX3_1}; level 1 if active inputs are exactly {Androgen, EZH2}; level 1 if active inputs are exactly {Androgen, EZH2, NKX3_1}; level 1 if active inputs are exactly {Androgen, EZH2, SMAD}; level 1 if active inputs are exactly {Androgen, EZH2, SMAD, NKX3_1}; level 1 if active inputs are exactly {Androgen, EZH2, PKC}; level 1 if active inputs are exactly {Androgen, EZH2, PKC, NKX3_1}; level 1 if active inputs are exactly {Androgen, EZH2, PKC, SMAD}; level 1 if active inputs are exactly {Androgen, EZH2, PKC, SMAD, NKX3_1}; level 1 if active inputs are exactly {Androgen, EZH2, NCOA3}; level 1 if active inputs are exactly {Androgen, EZH2, NCOA3, NKX3_1}; level 1 if active inputs are exactly {Androgen, EZH2, NCOA3, SMAD}; level 1 if active inputs are exactly {Androgen, EZH2, NCOA3, SMAD, NKX3_1}; level 1 if active inputs are exactly {Androgen, EZH2, NCOA3, PKC}; level 1 if active inputs are exactly {Androgen, EZH2, NCOA3, PKC, NKX3_1}; level 1 if active inputs are exactly {Androgen, EZH2, NCOA3, PKC, SMAD}; level 1 if active inputs are exactly {Androgen, EZH2, NCOA3, PKC, SMAD, NKX3_1}; level 1 if active inputs are exactly {Androgen, EZH2, HSPs}; level 1 if active inputs are exactly {Androgen, EZH2, HSPs, NKX3_1}; level 1 if active inputs are exactly {Androgen, EZH2, HSPs, SMAD}; level 1 if active inputs are exactly {Androgen, EZH2, HSPs, SMAD, NKX3_1}; level 1 if active inputs are exactly {Androgen, EZH2, HSPs, PKC}; level 1 if active inputs are exactly {Androgen, EZH2, HSPs, PKC, NKX3_1}; level 1 if active inputs are exactly {Androgen, EZH2, HSPs, PKC, SMAD}; level 1 if active inputs are exactly {Androgen, EZH2, HSPs, PKC, SMAD, NKX3_1}; level 1 if active inputs are exactly {Androgen, EZH2, HSPs, NCOA3}; level 1 if active inputs are exactly {Androgen, EZH2, HSPs, NCOA3, NKX3_1}; level 1 if active inputs are exactly {Androgen, EZH2, HSPs, NCOA3, SMAD}; level 1 if active inputs are exactly {Androgen, EZH2, HSPs, NCOA3, SMAD, NKX3_1}; level 1 if active inputs are exactly {Androgen, EZH2, HSPs, NCOA3, PKC}; level 1 if active inputs are exactly {Androgen, EZH2, HSPs, NCOA3, PKC, NKX3_1}; level 1 if active inputs are exactly {Androgen, EZH2, HSPs, NCOA3, PKC, SMAD}; level 1 if active inputs are exactly {Androgen, EZH2, HSPs, NCOA3, PKC, SMAD, NKX3_1}; level 1 if active inputs are exactly {Androgen, EZH2, GLI}; level 1 if active inputs are exactly {Androgen, EZH2, GLI, NKX3_1}; level 1 if active inputs are exactly {Androgen, EZH2, GLI, SMAD}; level 1 if active inputs are exactly {Androgen, EZH2, GLI, SMAD, NKX3_1}; level 1 if active inputs are exactly {Androgen, EZH2, GLI, PKC}; level 1 if active inputs are exactly {Androgen, EZH2, GLI, PKC, NKX3_1}; level 1 if active inputs are exactly {Androgen, EZH2, GLI, PKC, SMAD}; level 1 if active inputs are exactly {Androgen, EZH2, GLI, PKC, SMAD, NKX3_1}; level 1 if active inputs are exactly {Androgen, EZH2, GLI, NCOA3}; level 1 if active inputs are exactly {Androgen, EZH2, GLI, NCOA3, NKX3_1}; level 1 if active inputs are exactly {Androgen, EZH2, GLI, NCOA3, SMAD}; level 1 if active inputs are exactly {Androgen, EZH2, GLI, NCOA3, SMAD, NKX3_1}; level 1 if active inputs are exactly {Androgen, EZH2, GLI, NCOA3, PKC}; level 1 if active inputs are exactly {Androgen, EZH2, GLI, NCOA3, PKC, NKX3_1}; level 1 if active inputs are exactly {Androgen, EZH2, GLI, NCOA3, PKC, SMAD}; level 1 if active inputs are exactly {Androgen, EZH2, GLI, NCOA3, PKC, SMAD, NKX3_1}; level 1 if active inputs are exactly {Androgen, EZH2, GLI, HSPs}; level 1 if active inputs are exactly {Androgen, EZH2, GLI, HSPs, NKX3_1}; level 1 if active inputs are exactly {Androgen, EZH2, GLI, HSPs, SMAD}; level 1 if active inputs are exactly {Androgen, EZH2, GLI, HSPs, SMAD, NKX3_1}; level 1 if active inputs are exactly {Androgen, EZH2, GLI, HSPs, PKC}; level 1 if active inputs are exactly {Androgen, EZH2, GLI, HSPs, PKC, NKX3_1}; level 1 if active inputs are exactly {Androgen, EZH2, GLI, HSPs, PKC, SMAD}; level 1 if active inputs are exactly {Androgen, EZH2, GLI, HSPs, PKC, SMAD, NKX3_1}; level 1 if active inputs are exactly {Androgen, EZH2, GLI, HSPs, NCOA3}; level 1 if active inputs are exactly {Androgen, EZH2, GLI, HSPs, NCOA3, NKX3_1}; level 1 if active inputs are exactly {Androgen, EZH2, GLI, HSPs, NCOA3, SMAD}; level 1 if active inputs are exactly {Androgen, EZH2, GLI, HSPs, NCOA3, SMAD, NKX3_1}; level 1 if active inputs are exactly {Androgen, EZH2, GLI, HSPs, NCOA3, PKC}; level 1 if active inputs are exactly {Androgen, EZH2, GLI, HSPs, NCOA3, PKC, NKX3_1}; level 1 if active inputs are exactly {Androgen, EZH2, GLI, HSPs, NCOA3, PKC, SMAD}; level 1 if active inputs are exactly {Androgen, EZH2, GLI, HSPs, NCOA3, PKC, SMAD, NKX3_1}; level 1 if active inputs are exactly {Androgen, EP300}; level 1 if active inputs are exactly {Androgen, EP300, NKX3_1}; level 1 if active inputs are exactly {Androgen, EP300, SMAD}; level 1 if active inputs are exactly {Androgen, EP300, SMAD, NKX3_1}; level 1 if active inputs are exactly {Androgen, EP300, PKC}; level 1 if active inputs are exactly {Androgen, EP300, PKC, NKX3_1}; level 1 if active inputs are exactly {Androgen, EP300, PKC, SMAD}; level 1 if active inputs are exactly {Androgen, EP300, PKC, SMAD, NKX3_1}; level 1 if active inputs are exactly {Androgen, EP300, NCOA3}; level 1 if active inputs are exactly {Androgen, EP300, NCOA3, NKX3_1}; level 1 if active inputs are exactly {Androgen, EP300, NCOA3, SMAD}; level 1 if active inputs are exactly {Androgen, EP300, NCOA3, SMAD, NKX3_1}; level 1 if active inputs are exactly {Androgen, EP300, NCOA3, PKC}; level 1 if active inputs are exactly {Androgen, EP300, NCOA3, PKC, NKX3_1}; level 1 if active inputs are exactly {Androgen, EP300, NCOA3, PKC, SMAD}; level 1 if active inputs are exactly {Androgen, EP300, NCOA3, PKC, SMAD, NKX3_1}; level 1 if active inputs are exactly {Androgen, EP300, HSPs}; level 1 if active inputs are exactly {Androgen, EP300, HSPs, NKX3_1}; level 1 if active inputs are exactly {Androgen, EP300, HSPs, SMAD}; level 1 if active inputs are exactly {Androgen, EP300, HSPs, SMAD, NKX3_1}; level 1 if active inputs are exactly {Androgen, EP300, HSPs, PKC}; level 1 if active inputs are exactly {Androgen, EP300, HSPs, PKC, NKX3_1}; level 1 if active inputs are exactly {Androgen, EP300, HSPs, PKC, SMAD}; level 1 if active inputs are exactly {Androgen, EP300, HSPs, PKC, SMAD, NKX3_1}; level 1 if active inputs are exactly {Androgen, EP300, HSPs, NCOA3}; level 1 if active inputs are exactly {Androgen, EP300, HSPs, NCOA3, NKX3_1}; level 1 if active inputs are exactly {Androgen, EP300, HSPs, NCOA3, SMAD}; level 1 if active inputs are exactly {Androgen, EP300, HSPs, NCOA3, SMAD, NKX3_1}; level 1 if active inputs are exactly {Androgen, EP300, HSPs, NCOA3, PKC}; level 1 if active inputs are exactly {Androgen, EP300, HSPs, NCOA3, PKC, NKX3_1}; level 1 if active inputs are exactly {Androgen, EP300, HSPs, NCOA3, PKC, SMAD}; level 1 if active inputs are exactly {Androgen, EP300, HSPs, NCOA3, PKC, SMAD, NKX3_1}; level 1 if active inputs are exactly {Androgen, EP300, GLI}; level 1 if active inputs are exactly {Androgen, EP300, GLI, NKX3_1}; level 1 if active inputs are exactly {Androgen, EP300, GLI, SMAD}; level 1 if active inputs are exactly {Androgen, EP300, GLI, SMAD, NKX3_1}; level 1 if active inputs are exactly {Androgen, EP300, GLI, PKC}; level 1 if active inputs are exactly {Androgen, EP300, GLI, PKC, NKX3_1}; level 1 if active inputs are exactly {Androgen, EP300, GLI, PKC, SMAD}; level 1 if active inputs are exactly {Androgen, EP300, GLI, PKC, SMAD, NKX3_1}; level 1 if active inputs are exactly {Androgen, EP300, GLI, NCOA3}; level 1 if active inputs are exactly {Androgen, EP300, GLI, NCOA3, NKX3_1}; level 1 if active inputs are exactly {Androgen, EP300, GLI, NCOA3, SMAD}; level 1 if active inputs are exactly {Androgen, EP300, GLI, NCOA3, SMAD, NKX3_1}; level 1 if active inputs are exactly {Androgen, EP300, GLI, NCOA3, PKC}; level 1 if active inputs are exactly {Androgen, EP300, GLI, NCOA3, PKC, NKX3_1}; level 1 if active inputs are exactly {Androgen, EP300, GLI, NCOA3, PKC, SMAD}; level 1 if active inputs are exactly {Androgen, EP300, GLI, NCOA3, PKC, SMAD, NKX3_1}; level 1 if active inputs are exactly {Androgen, EP300, GLI, HSPs}; level 1 if active inputs are exactly {Androgen, EP300, GLI, HSPs, NKX3_1}; level 1 if active inputs are exactly {Androgen, EP300, GLI, HSPs, SMAD}; level 1 if active inputs are exactly {Androgen, EP300, GLI, HSPs, SMAD, NKX3_1}; level 1 if active inputs are exactly {Androgen, EP300, GLI, HSPs, PKC}; level 1 if active inputs are exactly {Androgen, EP300, GLI, HSPs, PKC, NKX3_1}; level 1 if active inputs are exactly {Androgen, EP300, GLI, HSPs, PKC, SMAD}; level 1 if active inputs are exactly {Androgen, EP300, GLI, HSPs, PKC, SMAD, NKX3_1}; level 1 if active inputs are exactly {Androgen, EP300, GLI, HSPs, NCOA3}; level 1 if active inputs are exactly {Androgen, EP300, GLI, HSPs, NCOA3, NKX3_1}; level 1 if active inputs are exactly {Androgen, EP300, GLI, HSPs, NCOA3, SMAD}; level 1 if active inputs are exactly {Androgen, EP300, GLI, HSPs, NCOA3, SMAD, NKX3_1}; level 1 if active inputs are exactly {Androgen, EP300, GLI, HSPs, NCOA3, PKC}; level 1 if active inputs are exactly {Androgen, EP300, GLI, HSPs, NCOA3, PKC, NKX3_1}; level 1 if active inputs are exactly {Androgen, EP300, GLI, HSPs, NCOA3, PKC, SMAD}; level 1 if active inputs are exactly {Androgen, EP300, GLI, HSPs, NCOA3, PKC, SMAD, NKX3_1}; level 1 if active inputs are exactly {Androgen, EP300, EZH2}; level 1 if active inputs are exactly {Androgen, EP300, EZH2, NKX3_1}; level 1 if active inputs are exactly {Androgen, EP300, EZH2, SMAD}; level 1 if active inputs are exactly {Androgen, EP300, EZH2, SMAD, NKX3_1}; level 1 if active inputs are exactly {Androgen, EP300, EZH2, PKC}; level 1 if active inputs are exactly {Androgen, EP300, EZH2, PKC, NKX3_1}; level 1 if active inputs are exactly {Androgen, EP300, EZH2, PKC, SMAD}; level 1 if active inputs are exactly {Androgen, EP300, EZH2, PKC, SMAD, NKX3_1}; level 1 if active inputs are exactly {Androgen, EP300, EZH2, NCOA3}; level 1 if active inputs are exactly {Androgen, EP300, EZH2, NCOA3, NKX3_1}; level 1 if active inputs are exactly {Androgen, EP300, EZH2, NCOA3, SMAD}; level 1 if active inputs are exactly {Androgen, EP300, EZH2, NCOA3, SMAD, NKX3_1}; level 1 if active inputs are exactly {Androgen, EP300, EZH2, NCOA3, PKC}; level 1 if active inputs are exactly {Androgen, EP300, EZH2, NCOA3, PKC, NKX3_1}; level 1 if active inputs are exactly {Androgen, EP300, EZH2, NCOA3, PKC, SMAD}; level 1 if active inputs are exactly {Androgen, EP300, EZH2, NCOA3, PKC, SMAD, NKX3_1}; level 1 if active inputs are exactly {Androgen, EP300, EZH2, HSPs}; level 1 if active inputs are exactly {Androgen, EP300, EZH2, HSPs, NKX3_1}; level 1 if active inputs are exactly {Androgen, EP300, EZH2, HSPs, SMAD}; level 1 if active inputs are exactly {Androgen, EP300, EZH2, HSPs, SMAD, NKX3_1}; level 1 if active inputs are exactly {Androgen, EP300, EZH2, HSPs, PKC}; level 1 if active inputs are exactly {Androgen, EP300, EZH2, HSPs, PKC, NKX3_1}; level 1 if active inputs are exactly {Androgen, EP300, EZH2, HSPs, PKC, SMAD}; level 1 if active inputs are exactly {Androgen, EP300, EZH2, HSPs, PKC, SMAD, NKX3_1}; level 1 if active inputs are exactly {Androgen, EP300, EZH2, HSPs, NCOA3}; level 1 if active inputs are exactly {Androgen, EP300, EZH2, HSPs, NCOA3, NKX3_1}; level 1 if active inputs are exactly {Androgen, EP300, EZH2, HSPs, NCOA3, SMAD}; level 1 if active inputs are exactly {Androgen, EP300, EZH2, HSPs, NCOA3, SMAD, NKX3_1}; level 1 if active inputs are exactly {Androgen, EP300, EZH2, HSPs, NCOA3, PKC}; level 1 if active inputs are exactly {Androgen, EP300, EZH2, HSPs, NCOA3, PKC, NKX3_1}; level 1 if active inputs are exactly {Androgen, EP300, EZH2, HSPs, NCOA3, PKC, SMAD}; level 1 if active inputs are exactly {Androgen, EP300, EZH2, HSPs, NCOA3, PKC, SMAD, NKX3_1}; level 1 if active inputs are exactly {Androgen, EP300, EZH2, GLI}; level 1 if active inputs are exactly {Androgen, EP300, EZH2, GLI, NKX3_1}; level 1 if active inputs are exactly {Androgen, EP300, EZH2, GLI, SMAD}; level 1 if active inputs are exactly {Androgen, EP300, EZH2, GLI, SMAD, NKX3_1}; level 1 if active inputs are exactly {Androgen, EP300, EZH2, GLI, PKC}; level 1 if active inputs are exactly {Androgen, EP300, EZH2, GLI, PKC, NKX3_1}; level 1 if active inputs are exactly {Androgen, EP300, EZH2, GLI, PKC, SMAD}; level 1 if active inputs are exactly {Androgen, EP300, EZH2, GLI, PKC, SMAD, NKX3_1}; level 1 if active inputs are exactly {Androgen, EP300, EZH2, GLI, NCOA3}; level 1 if active inputs are exactly {Androgen, EP300, EZH2, GLI, NCOA3, NKX3_1}; level 1 if active inputs are exactly {Androgen, EP300, EZH2, GLI, NCOA3, SMAD}; level 1 if active inputs are exactly {Androgen, EP300, EZH2, GLI, NCOA3, SMAD, NKX3_1}; level 1 if active inputs are exactly {Androgen, EP300, EZH2, GLI, NCOA3, PKC}; level 1 if active inputs are exactly {Androgen, EP300, EZH2, GLI, NCOA3, PKC, NKX3_1}; level 1 if active inputs are exactly {Androgen, EP300, EZH2, GLI, NCOA3, PKC, SMAD}; level 1 if active inputs are exactly {Androgen, EP300, EZH2, GLI, NCOA3, PKC, SMAD, NKX3_1}; level 1 if active inputs are exactly {Androgen, EP300, EZH2, GLI, HSPs}; level 1 if active inputs are exactly {Androgen, EP300, EZH2, GLI, HSPs, NKX3_1}; level 1 if active inputs are exactly {Androgen, EP300, EZH2, GLI, HSPs, SMAD}; level 1 if active inputs are exactly {Androgen, EP300, EZH2, GLI, HSPs, SMAD, NKX3_1}; level 1 if active inputs are exactly {Androgen, EP300, EZH2, GLI, HSPs, PKC}; level 1 if active inputs are exactly {Androgen, EP300, EZH2, GLI, HSPs, PKC, NKX3_1}; level 1 if active inputs are exactly {Androgen, EP300, EZH2, GLI, HSPs, PKC, SMAD}; level 1 if active inputs are exactly {Androgen, EP300, EZH2, GLI, HSPs, PKC, SMAD, NKX3_1}; level 1 if active inputs are exactly {Androgen, EP300, EZH2, GLI, HSPs, NCOA3}; level 1 if active inputs are exactly {Androgen, EP300, EZH2, GLI, HSPs, NCOA3, NKX3_1}; level 1 if active inputs are exactly {Androgen, EP300, EZH2, GLI, HSPs, NCOA3, SMAD}; level 1 if active inputs are exactly {Androgen, EP300, EZH2, GLI, HSPs, NCOA3, SMAD, NKX3_1}; level 1 if active inputs are exactly {Androgen, EP300, EZH2, GLI, HSPs, NCOA3, PKC}; level 1 if active inputs are exactly {Androgen, EP300, EZH2, GLI, HSPs, NCOA3, PKC, NKX3_1}; level 1 if active inputs are exactly {Androgen, EP300, EZH2, GLI, HSPs, NCOA3, PKC, SMAD}; level 1 if active inputs are exactly {Androgen, EP300, EZH2, GLI, HSPs, NCOA3, PKC, SMAD, NKX3_1}; otherwise 0
   inputs: Androgen (activates), EP300 (activates), EZH2 (activates), GLI (activates), HSPs (activates), MDM2 (inhibits), NCOA3 (activates), NCOR1 (inhibits), NCOR2 (inhibits), PKC (activates), PTEN (inhibits), SMAD (activates), NKX3_1 (activates)
- ATM: level 1 if active inputs are exactly {DNA_Damage}; otherwise 0
   inputs: DNA_Damage (activates)
- ATR: level 1 if active inputs are exactly {p14ARF}; level 1 if active inputs are exactly {DNA_Damage}; level 1 if active inputs are exactly {DNA_Damage, p14ARF}; otherwise 0
   inputs: DNA_Damage (activates), p14ARF (activates)
- AXIN1: level 1 if active inputs are exactly {GSK3}; otherwise 0
   inputs: GSK3 (activates)
- BAD: level 1 if active inputs are exactly {}; otherwise 0
   inputs: AKT (inhibits), HIF1 (inhibits), p90RSK (inhibits), RAF (inhibits), YWHAZ (inhibits)
- Bak: level 1 if active inputs are exactly {Caspase8}; otherwise 0
   inputs: Caspase8 (activates)
- BAX: level 1 if active inputs are exactly {p53}; level 1 if active inputs are exactly {JNK}; level 1 if active inputs are exactly {JNK, p53}; otherwise 0
   inputs: BCL2 (inhibits), ETS1 (inhibits), HIF1 (inhibits), JNK (activates), p53 (activates), YWHAZ (inhibits)
- BCL2: level 1 if active inputs are exactly {RUNX2}; level 1 if active inputs are exactly {NF_kB}; level 1 if active inputs are exactly {NF_kB, RUNX2}; level 1 if active inputs are exactly {HSPs}; level 1 if active inputs are exactly {HSPs, RUNX2}; level 1 if active inputs are exactly {HSPs, NF_kB}; level 1 if active inputs are exactly {HSPs, NF_kB, RUNX2}; otherwise 0
   inputs: BAD (inhibits), BAX (inhibits), DAXX (inhibits), HSPs (activates), NF_kB (activates), p53 (inhibits), RUNX2 (activates)
- Bcl_XL: level 1 if active inputs are exactly {AR}; otherwise 0
   inputs: AR (activates), BAD (inhibits), p53 (inhibits)
- beta_catenin: level 1 if active inputs are exactly {YWHAZ}; level 1 if active inputs are exactly {EZH2}; level 1 if active inputs are exactly {EZH2, YWHAZ}; otherwise 0
   inputs: AXIN1 (inhibits), EZH2 (activates), GSK3 (inhibits), p53 (inhibits), YWHAZ (activates)
- BIRC5: level 1 if active inputs are exactly {HSPs}; otherwise 0
   inputs: HSPs (activates), p53 (inhibits)
- BRCA1: level 1 if active inputs are exactly {E2F1}; level 1 if active inputs are exactly {ATR}; level 1 if active inputs are exactly {ATR, E2F1}; level 1 if active inputs are exactly {ATM}; level 1 if active inputs are exactly {ATM, E2F1}; level 1 if active inputs are exactly {ATM, ATR}; level 1 if active inputs are exactly {ATM, ATR, E2F1}; otherwise 0
   inputs: ATM (activates), ATR (activates), CyclinD (inhibits), E2F1 (activates), Caspase3 (inhibits)
- BRCA2: level 1 if active inputs are exactly {ATM, ATR, EP300}; otherwise 0
   inputs: ATM (activates), ATR (activates), EP300 (activates)
- Carcinogen: level 1 if active inputs are exactly {Carcinogen}; otherwise 0
   inputs: Carcinogen (activates)
- Caspase8: level 1 if active inputs are exactly {FADD}; otherwise 0
   inputs: cFLAR (inhibits), FADD (activates)
- Caspase9: level 1 if active inputs are exactly {CytoC, APAF1, PTCH1}; level 1 if active inputs are exactly {BIRC5, CytoC, APAF1}; level 1 if active inputs are exactly {BIRC5, CytoC, APAF1, PTCH1}; otherwise 0
   inputs: AKT (inhibits), BIRC5 (activates), CytoC (activates), APAF1 (activates), PTCH1 (activates)
- CDH2: level 1 if active inputs are exactly {TWIST1}; otherwise 0
   inputs: TWIST1 (activates)
- cFLAR: level 1 if active inputs are exactly {AR}; level 1 if active inputs are exactly {AKT}; level 1 if active inputs are exactly {AKT, AR}; otherwise 0
   inputs: AKT (activates), AR (activates), JNK (inhibits)
- CHK1_2: level 1 if active inputs are exactly {ATM, ATR, BRCA1}; otherwise 0
   inputs: ATM (activates), ATR (activates), BRCA1 (activates)
- COX4I2: level 1 if active inputs are exactly {HIF1}; otherwise 0
   inputs: HIF1 (activates)
- CyclinB: level 1 if active inputs are exactly {E2F1}; otherwise 0
   inputs: E2F1 (activates), p21 (inhibits)
- CyclinD: level 1 if active inputs are exactly {MYC_MAX, TCF}; level 1 if active inputs are exactly {MYC_MAX, NF_kB}; level 1 if active inputs are exactly {MYC_MAX, NF_kB, TCF}; level 1 if active inputs are exactly {GLI, MYC_MAX}; level 1 if active inputs are exactly {GLI, MYC_MAX, TCF}; level 1 if active inputs are exactly {GLI, MYC_MAX, NF_kB}; level 1 if active inputs are exactly {GLI, MYC_MAX, NF_kB, TCF}; otherwise 0
   inputs: FOXO (inhibits), GLI (activates), GSK3 (inhibits), MYC_MAX (activates), NF_kB (activates), p15 (inhibits), p21 (inhibits), TCF (activates)
- CytoC: level 1 if active inputs are exactly {p53}; level 1 if active inputs are exactly {Caspase8}; level 1 if active inputs are exactly {Caspase8, p53}; level 1 if active inputs are exactly {BAX}; level 1 if active inputs are exactly {BAX, p53}; level 1 if active inputs are exactly {BAX, Caspase8}; level 1 if active inputs are exactly {BAX, Caspase8, p53}; level 1 if active inputs are exactly {Bak}; level 1 if active inputs are exactly {Bak, p53}; level 1 if active inputs are exactly {Bak, Caspase8}; level 1 if active inputs are exactly {Bak, Caspase8, p53}; level 1 if active inputs are exactly {Bak, BAX}; level 1 if active inputs are exactly {Bak, BAX, p53}; level 1 if active inputs are exactly {Bak, BAX, Caspase8}; level 1 if active inputs are exactly {Bak, BAX, Caspase8, p53}; otherwise 0
   inputs: AKT (inhibits), Bak (activates), BAX (activates), BCL2 (inhibits), Bcl_XL (inhibits), Caspase8 (activates), p53 (activates)

This is defaultID (GINsim logical model, repository sybila/biodivine-boolean-models). (part 1 of 16)